# Surface film
Organism: Homo sapiens
Source: UniProt keyword, keyword

Members (5):
SFTPA1, SFTPA2, SFTPB, SFTPC, SFTPD